Reaction: 5-phospho-alpha-D-ribose 1-diphosphate (MNXM1104453) + 5,6-dihydrouracil (MNXM506) = diphosphate (MNXM11) + 5,6-dihydrouridine 5'-phosphate (MNXM6146)
Mass and charge balanced.
Compounds:
- 5-phospho-alpha-D-ribose 1-diphosphate (MNXM1104453; chebi:58017), C5H8O14P3, charge -5, SMILES O=P([O-])([O-])OC[C@H]1O[C@H](OP(=O)([O-])OP(=O)([O-])[O-])[C@H](O)[C@@H]1O
- 5,6-dihydrouracil (MNXM506; chebi:15901), C4H6N2O2, charge 0, SMILES O=C1CCNC(=O)N1
- diphosphate (MNXM11; chebi:33019), HO7P2, charge -3, SMILES [H]OP(=O)([O-])OP(=O)([O-])[O-]
- 5,6-dihydrouridine 5'-phosphate (MNXM6146; chebi:142106), C9H13N2O9P, charge -2, SMILES O=C1CCN([C@@H]2O[C@H](COP(=O)([O-])[O-])[C@@H](O)[C@H]2O)C(=O)N1

The same reaction in each source database:
- KEGG: 2,4-Dioxotetrahydropyrimidine D-ribonucleotide + Diphosphate <=> 5,6-Dihydrouracil + 5-Phospho-alpha-D-ribose 1-diphosphate
- MetaCyc: diphosphate + a 2,4-dioxotetrahydropyrimidine D-ribonucleotide = 5,6-dihydrouracil + 5-phospho-alpha-D-ribose 1-diphosphate
- Rhea: 5,6-dihydrouridine 5'-phosphate + diphosphate = 5,6-dihydrouracil + 5-phospho-alpha-D-ribose 1-diphosphate
- ModelSEED: PPi + H+ + 2,4-Dioxotetrahydropyrimidine D-ribonucleotide = PRPP + Hydrouracil

Names: 2,4-dioxotetrahydropyrimidine-nucleotide:pyrophosphate phospho-alpha-D-ribosyltransferase; 2,4-Dioxotetrahydropyrimidine-nucleotide:pyrophosphatephospho-alpha-D-ribosyltransferase; dioxotetrahydropyrimidine phosphoribosyltransferase
EC numbers: 2.4.2.20 (dioxotetrahydropyrimidine phosphoribosyltransferase)
Source identifiers: KEGG R04346, MetaCyc 2.4.2.20-RXN, Rhea 10232, ModelSEED rxn14288
MetaNetX MNXR108829
